Pathway: coenzyme A biosynthesis
Organism: Lactobacillus acidophilus (strain ATCC 700396 / NCK56 / N2 / NCFM)

Class: Cofactor biosynthesis

Sub-pathway: CoA from (R)-pantothenate
Step 4 of 5: Phosphopantetheine adenylyltransferase, gene coaD (LBA0836), UniProt Q5FKS7, EC 2.7.7.3
  (R)-4'-phosphopantetheine + ATP + H(+) = 3'-dephospho-CoA + diphosphate [RHEA:19801]
  Cofactors: Mg(2+)
  Location: Cytoplasm
  Function: Reversibly transfers an adenylyl group from ATP to 4'-phosphopantetheine, yielding dephospho-CoA (dPCoA) and pyrophosphate.
  Evidence for the pathway: by sequence model
Step 5 of 5: Dephospho-CoA kinase, gene coaE (LBA1548), UniProt Q5FIV9, EC 2.7.1.24
  3'-dephospho-CoA + ATP = ADP + CoA + H(+) [RHEA:18245]
  Location: Cytoplasm
  Evidence for the pathway: by sequence model
